Regulated entity: INCA1
Type: protein
Organism: Homo sapiens
Identifier: Q0VD86
Protein name: Protein INCA1

Curated causal relations that act on it:
1. CyclinA2/CDK2 (complex: CCNA2, CDK2) acts, with unknown effect, on INCA1 by phosphorylation at Ser23 (CSRVVSRsPPPRLPS), Ser191 (GRAQLLWsPWSPLDQ).
  Evidence (PMID 15159402; in vitro): GST-INCA1 was phosphorylated in vitro by cyclin A2-CDK2 but not by CDK2 or either cyclin alone. Mutation of Ser23, Thr167, and Ser176 strongly reduced in vitro phosphorylation of INCA1.Cyclin A1 and Cyclin A2 in Complex with CDK2 Phosphorylated INCA1 in Vitro Predominantly at Ser176